Caption: Model for the biogenesis of major OMPs in C. glutamicum. After synthesis in the CYT and translocation across the PM through Sec-dependent (PorB and PorC) or –independent (PorA and PorH) pathways, OMPs are transported into the perisplam and acylated with one or several mycolic acids by the cMytC on serine residues located within short linear motifs. Specific posttranslational O-mycoloylations of OMPs are essential for targeting to the mycomembrane and may be involved in the subsequent formation of pore-forming assemblies. Nonacylated proteoforms are released in the extracellular medium (EM), but their function remains to be elucidated. AG, arabinogalactan; PG, peptidoglycan; M, O-mycoloylation; MM, mycomembrane; PM, plasma membrane; SEC, general secretion pathway; TAT, twin arginine translocation pathway.
Paper: Identification of specific posttranslational O-mycoloylations mediating protein targeting to the mycomembrane. Clément Carel, et al. Proc Natl Acad Sci U S A. 2017 Apr 18;114(16):4231-4236. PMC5402430, F5
Pathway figure: Model for the biogenesis of major OMPs in C
